Regulon: GntR2 regulon
Organism: Bacillus amyloliquefaciens FZB42
Source: RegPrecise 3
Regulator type: Transcription factor
Regulation mode: repressor
Size: 7 genes in 1 operons
Method: comparative genomics reconstruction; positions are relative to the first gene's start codon
Biological process: Gluconate utilization
Effector: D-gluconate
Regulator family: LacI
Regulator locus tag: RBAM_018000
Regulog: GntR2 - Bacillales

Regulated operons:
- kdgK-yjmD-kdgA-uxuA-uxuB-gntR2-exuT. Sites: TTACTAAACCGGTTTACCAA at -53 (score 6); TTACCAAACCGATTTAGTCT at -40 (score 5.7). Genes: kdgK (RBAM_017950): 2-dehydro-3-deoxygluconate kinase (EC 2.7.1.45); yjmD (RBAM_017960): Predicted mannuronate reductase (EC 1.1.1.131); kdgA (RBAM_017970): 2-dehydro-3-deoxyphosphogluconate aldolase (EC 4.1.2.14); uxuA (RBAM_017980): Mannonate dehydratase (EC 4.2.1.8); uxuB (RBAM_017990): D-mannonate oxidoreductase (EC 1.1.1.57); gntR2 (RBAM_018000): Putative gluconate utilization transcriptional repressor GntR, LacI family; exuT (RBAM_018010): Hexuronate transporter.
